Possible Homo sapiens genes, matched automatically to the figure's text: HLA-DRB1, RUNX2, GSK3B, CTNNB1

Caption: Schematic illustration of magnesium silicate modified β-tricalcium phosphate scaffolds promote coupled osteogenesis and angiogenesis by activating PI3K/Akt signaling pathway for bone defect repairing
Paper: 3D printed magnesium silicate/β-tricalcium phosphate scaffolds promote coupled osteogenesis and angiogenesis. Lulu Wang, et al. Front Bioeng Biotechnol. 2024;12(NA). PMC11841418, F1
Pathway figure: 3D printed magnesium silicate/Beta-tricalcium phosphate scaffolds promote coupled osteogenesis and angiogenesis
